Organism: Homo sapiens

Regulation collected from pathway and interaction resources:
E2F4 (Transcription factor E2F4) regulates transcription of [this gene product] [HTRIdb; PMID 17531812]

Intercellular roles and location: intracellular

Target: CCDC144NL
Identifier: Q6NUI1
Protein name: Putative coiled-coil domain-containing protein 144 N-terminal-like